Slc25a11: innate immunity interactions
Curated in InnateDB. Organism: Mus musculus.

Eed interacts with Slc25a11 (physical association). coimmunoprecipitation, stem cell, embryo, PMID 24457600; affinity chromatography technology, PMID 24457600